Mitogen-activated protein kinase kinase kinase 13 (gene MAP3K13, UniProt A7MBB4, BMDBP00475)

Organism: Bos taurus
Type: enzyme
EC: 2.7.11.25
General function: Involved in ATP binding
Specific function: Activates the JUN N-terminal pathway through activation of the MAP kinase kinase MAP2K7. Acts synergistically with PRDX3 to regulate the activation of NF-kappa-B in the cytosol. This activation is kinase-dependent and involves activating the IKK complex, the IKBKB-containing complex that phosphorylates inhibitors of NF-kappa-B (By similarity).

Pathways:
Toll-Like Receptor Pathway 1 (SMP0120931)

Associated metabolites:
Magnesium; ADP